Organism: Mycobacterium ulcerans (strain Agy99)

Sub-pathway: protein N(6)-(lipoyl)lysine from octanoyl-[acyl-carrier-protein]
Step 1 of 2: Octanoyltransferase, gene lipB (MUL_1344), UniProt A0PNH8, EC 2.3.1.181
  octanoyl-[ACP] + L-lysyl-[protein] = N(6)-octanoyl-L-lysyl-[protein] + holo-[ACP] + H(+) [RHEA:17665]
  Location: Cytoplasm
  Function: Catalyzes the transfer of endogenously produced octanoic acid from octanoyl-acyl-carrier-protein onto the lipoyl domains of lipoate-dependent enzymes. Lipoyl-ACP can also act as a substrate although octanoyl-ACP is likely to be the physiological substrate.
  Evidence for the pathway: by sequence model
Step 2 of 2: Lipoyl synthase, gene lipA (MUL_1343), UniProt A0PNH7, EC 2.8.1.8
  [[Fe-S] cluster scaffold protein carrying a second [4Fe-4S](2+) cluster] + N(6)-octanoyl-L-lysyl-[protein] + 2 oxidized [2Fe-2S]-[ferredoxin] + 2 S-adenosyl-L-methionine + 4 H(+) = [[Fe-S] cluster scaffold protein] + N(6)-[(R)-dihydrolipoyl]-L-lysyl-[protein] + 4 Fe(3+) + 2 hydrogen sulfide + 2 5'-deoxyadenosine + 2 L-methionine + 2 reduced [2Fe-2S]-[ferredoxin] [RHEA:16585]
  Cofactors: [4Fe-4S] cluster
  Location: Cytoplasm
  Evidence for the pathway: by sequence model

Pathway: protein lipoylation via endogenous pathway (protein modification) in Mycobacterium ulcerans (strain Agy99).
